Candidate Homo sapiens genes, from OCR of the figure and alias matching: TRADD, TAB1, TAB2, ITCH, CYLD

Caption: Model: miR-486 directly represses multiple NF-κB-negative regulators, resulting in disruption of NF-κB-negative feedback loops and constitutive activation of the NF-κB signaling pathway, ultimately leading to glioma aggressiveness and poor clinical outcomes for glioma patients.
Paper: miR-486 sustains NF-κB activity by disrupting multiple NF-κB-negative feedback loops. Libing Song, et al. Cell Res. 2013 Feb;23(2):274-289. PMC3567829, F9
Pathway figure: miR-486 sustains NFKB activity by disrupting multiple NFKB-negative feedback loops
